Category: Loss of function
Organism: Homo sapiens
Source: IntOGen, role

Members (209):
ACO1, ACSL6, ACVR1B, ACVR2A, AFDN, AMER1, APAF1, APC, ARAP3, ARFGAP3, ARHGAP26, ARHGAP35, ARHGEF6, ARID1A, ARID1B, ARID2, ARID4B, ARID5B, ASXL1, ATIC, ATM, ATP6AP2, ATRX, AXIN1, AXIN2, B2M, BAP1, BCOR, BMAL1, BMPR2, BNC2, BRCA1, BRCA2, CASP1, CASP8, CAST, CBFB, CCAR1, CDC27, CDH1, CDK12, CDKN1A, CDKN1B, CDKN2A, CDKN2B, CEBPA, CEP290, CHD3, CHD8, CHEK2
CIC, CLASP2, CLOCK, CLSPN, CNOT1, COPS2, CREBBP, CSDE1, CSNK1G3, CSNK2A1, CTCF, CTNND1, CUL1, CUL2, CUL3, CYLD, DDX3X, DDX5, DEPDC1B, DHX15, DICER1, DNMT3A, EEF1A1, EIF1AX, EIF2AK3, ELF1, ELF3, EP300, EPHA2, ERBIN, EZH2, FAF1, FAS, FAT1, FBXW7, FMR1, FN1, FOXA1, FOXA2, FOXP1, FRG1, FUBP1, FUS, FXR1, GATA3, GNAI1, GNG2, GPS2, GPSM2, HDAC3
HLA-A, HLA-B, HNRNPDL, HSP90AB1, ING1, INPP4A, INPPL1, IRF2, IRS2, ITSN1, KDM5C, KDM6A, KEAP1, KLF6, KMT2A, KMT2B, KMT2C, KMT2D, LAMA2, LCP1, LDHA, LIMA1, LRPPRC, MAP2K4, MAP3K1, MAP4K3, MED23, MEN1, MGA, MLH1, MLH3, MSR1, MUC20, MYB, NAP1L1, NCKAP1, NCOR1, NF1, NF2, NFATC4, NOTCH1, NOTCH2, NPM1, NR4A2, NSD1, NSD3, NUP93, PBRM1, PHF6, PIK3R1
PPM1D, PPP2R5A, PPP6C, PRKAR1A, PSIP1, PSMD11, PSME3, PTEN, PTGS1, RAD21, RAD23B, RASA1, RASA2, RB1, RBM10, RBM5, RPGR, RPL22, RPL5, RTN4, RUNX1, SEC24D, SEC31A, SETD2, SF3A3, SFPQ, SMAD2, SMAD4, SMARCA1, SMARCA4, SMARCB1, SOX9, SPTAN1, STAG2, STIP1, STK11, SUZ12, TBL1XR1, TBX3, TCF12, TCF7L2, TET2, TFDP2, TGFBR2, THRAP3, TJP1, TOM1, TP53, TP53BP1, TSC1
UPF3B, VHL, WT1, ZFHX3, ZFP36L1, ZFP36L2, ZMYM2, ZNF292, ZNF750